A KEGG ortholog group

Pathways
- Polycomb repressive complex (map03083)
- MAPK signaling pathway (map04010)
- Pathways in cancer (map05200)
- Transcriptional misregulation in cancer (map05202)
- Small cell lung cancer (map05222)

Diseases
- Malignant paraganglioma (H01510)

Functional classification
- KEGG Orthology (KO) > Brite Hierarchies > Protein families: genetic information processing > Transcription factors
- KEGG Orthology (KO) > Brite Hierarchies > Protein families: genetic information processing > Chromosome and associated proteins
- Transcription factors > Eukaryotic type > Basic helix-loop-helix/leucine zipper (bHLH-ZIP) > Cell cycle controlling factors, Mad/Max
- Chromosome and associated proteins > Eukaryotic type > Histone modification proteins > Polycomb repressive complex (PRC) and associated proteins > Noncanonical PRC1 (PRC1.6)

This ortholog is Max protein.
KEGG ortholog K04453
Symbol: MAX

Genes in model organisms
- Homo sapiens (human): MAX
- Mus musculus (house mouse): Max
- Drosophila melanogaster (fruit fly): Max
- Caenorhabditis elegans (nematode): mxl-3, mxl-1
- Rattus norvegicus (rat): Max
- Danio rerio (zebrafish): max

References
- Hurlin PJ and Huang J. The MAX-interacting transcription factor network. Semin Cancer Biol 16:265-74 (2006) doi:10.1016/j.semcancer.2006.07.009
